Endosulfan
Carassius auratus, Comparative Toxicogenomics Database, MeSH D004726

Endosulfan results in increased activity of protein:
- ESR1 (PMID 18980245)
